Caption: Generalized schematic of MAP kinase signaling demonstrating the points of pathway activation for cancer models shown to overexpress Mmp1a.
Paper: Mouse Matrix Metalloprotease-1a (Mmp1a) Gives New Insight Into MMP Function. Caitlin J. Foley, et al. J Cell Physiol. ;229(12):1875-1880. PMC4227598, F2
Pathway figure: Generalized schematic of MAP kinase signaling demonstrating the points of pathway activation for cancer models shown to overexpress Mmp1a
